EC 2.7.8.39: archaetidylinositol phosphate synthase

Reaction catalysed:
- CDP-2,3-bis-O-(phytanyl)-sn-glycerol + 1D-myo-inositol 3-phosphate = saturated 1-archaetidyl-1D-myo-inositol 3-phosphate + CMP + H(+)
Other names: AIP synthase
Comments:
- The enzyme is involved in biosynthesis of archaetidyl-myo-inositol, a compound essential for glycolipid biosynthesis in archaea.
Class: Transferases (EC 2.-.-.-) > Transferring phosphorus-containing groups (EC 2.7.-.-) > Transferases for other substituted phosphate groups (EC 2.7.8.-)
Rhea reactions: CDP-2,3-bis-O-(phytanyl)-sn-glycerol + 1D-myo-inositol 3-phosphate = saturated 1-archaetidyl-1D-myo-inositol 3-phosphate + CMP + H(+) (RHEA:36823)
Cofactors recorded on its proteins: Mn(2+) (4), Mg(2+) (4)
Pathways recorded on its proteins:
- Lipid metabolism; phospholipid metabolism (4)

Swiss-Prot proteins (4 in 4 organisms):
- Aeropyrum pernix (strain ATCC 700893 / DSM 11879 / JCM 9820 / NBRC 100138 / K1): APE_1526.1 (Q9YBS3)
- Methanothermobacter thermautotrophicus (strain ATCC 29096 / DSM 1053 / JCM 10044 / NBRC 100330 / Delta H) (Methanobacterium thermoautotrophicum): MTH_1691 (O27726)
- Pyrococcus horikoshii (strain ATCC 700860 / DSM 12428 / JCM 9974 / NBRC 100139 / OT-3): PH0460 (O58215)
- Saccharolobus solfataricus (strain ATCC 35092 / DSM 1617 / JCM 11322 / P2) (Sulfolobus solfataricus): pgsA (Q7LXU6)
